holo-[BtrI ACP] (cpd42525) in ModelSEED biochemistry

Formed in:
- Vistamycin + 4-(gamma-L-glutamylamino)-(2S)-2-hydroxybutanoyl-[BtrI ACP] <=> H+ + gamma-L-Glutamyl-butirosin B + holo-[BtrI ACP] (rxn53607)
- CoA + apo-[BtrI ACP] <=> Adenosine 3-5-bisphosphate + H+ + holo-[BtrI ACP] (rxn53608)
Consumed in:
- ATP + L-Glutamate + holo-[BtrI ACP] <=> ADP + Phosphate + gamma-L-glutamyl-[BtrI ACP] (rxn53603)